Protein: BCL10 (BCL10 immune signaling adaptor)
Species: Homo sapiens
Database: PhosphoSitePlus regulatory sites
Protein type: Apoptosis; Transcription, coactivator/corepressor; Tumor suppressor
UniProt: O95999

Modified sites with a known effect (10):
- K17 ubiquitylation: EEDLTEVkKDALENL | function: molecular association, regulation | process: carcinogenesis, induced; transcription, induced; signaling pathway regulation | protein binding: IKKG (induced) | note: TCR-mediated NF-?B activation | PMID 27777308
- K31 ubiquitylation: LRVYLCEkIIAERHF | domain CARD | function: activity, induced; protein degradation; molecular association, regulation; intracellular localization | process: carcinogenesis, induced; transcription, induced; signaling pathway regulation | protein binding: IKKG (induced) | note: promote NF-kB activation, cIAP1/2-mediated polyubiquitination is necessary for the recruitment of LUBAC to the CBM complex; TCR-mediated NF-?B activation | PMID 18287044; 27070702; 27777308
- K63 ubiquitylation: SCRTSSRkRAGKLLD | domain CARD | function: activity, induced; protein degradation; molecular association, regulation; intracellular localization | process: carcinogenesis, induced; transcription, induced; signaling pathway regulation | protein binding: IKKG (induced) | note: promote NF-kB activation, cIAP1/2-mediated polyubiquitination is necessary for the recruitment of LUBAC to the CBM complex; TCR-mediated NF-?B activation | PMID 18287044; 27070702; 27777308
- S134 phosphorylation: DGATNNLsRSNSDES | function: activity, induced; molecular association, regulation | protein binding: MALT1 (disrupted) | PMID 16818229; 21199863
- S136 phosphorylation: ATNNLSRsNSDESNF | function: activity, induced | PMID 21199863
- S138 phosphorylation: NNLSRSNsDESNFSE | function: activity, induced; phosphorylation | process: cell motility, altered; cytoskeletal reorganization; signaling pathway regulation; transcription, altered | note: PPP3CA-regulated NF-kB activation pathway | PMID 17371994; 20466000; 21199863; 21674474; 21700900
- S141 phosphorylation: SRSNSDEsNFSEKLR | function: activity, induced | PMID 21199863
- S144 phosphorylation: NSDESNFsEKLRAST | function: activity, induced | PMID 21199863
- S218 phosphorylation: EEGTCANsSEMFLPL | function: molecular association, regulation; intracellular localization | protein binding: Bcl-3 (induced) | PMID 16280327
- S231 phosphorylation: PLRSRTVsRQ_____ | function: molecular association, regulation; intracellular localization | protein binding: Bcl-3 (induced) | PMID 16280327
